FZD1 (Homo sapiens): relations recorded in Comparative Toxicogenomics Database
Gene-to-gene relations here were derived automatically, often by joining two papers through a shared chemical. They need not mean that one gene acts on the other.

FZD1 has its expression controlled by INS [PMID 28628672]; NOG [PMID 27188386]; WNT1 [PMID 30171970].
FZD1 is affected by (-)-epigallocatechin 3-gallate [PMID 22079256]; (S)-colchicine [PMID 24211769]; 17beta-hydroxy-5alpha-androstan-3-one [PMID 29581250]; 2,2',4,4'-Tetrabromodiphenyl ether [PMID 19095052]; 3-isobutyl-1-methyl-7H-xanthine [PMID 28628672]; 4,4'-sulfonyldiphenol [PMID 28628672]; Arsenic Trioxide [PMID 20458559]; Copper [PMID 30911355]; Delta(9)-tetrahydrocannabinol [PMID 29691375]; N(alpha)-methyl-L-tryptophan [PMID 31054353]; N-methyl-4-phenylpyridinium [PMID 24810058]; S-(1,2-dichlorovinyl)-L-cysteine [PMID 35811015]; adenine [PMID 24211769]; all-trans-retinoic acid [PMID 23724009, 33167477]; antimycin A [PMID 33512557]; arsenite(3-) [PMID 23974009]; benzo[a]pyrene [PMID 15894712, 26238291, 27901495]; benzo[a]pyrene diol epoxide I [PMID 19150397]; bisphenol A [PMID 28628672]; bisphenol F [PMID 28628672]; calcitriol [PMID 16002434]; camptothecin [PMID 30720231]; chelator [PMID 30911355]; cisplatin [PMID 24211769, 27594783]; curcumin [PMID 15713895].
FZD1 is affected by cyclosporin A [PMID 25562108]; dexamethasone [PMID 28628672]; dorsomorphin [PMID 27188386]; ethyl methanesulfonate [PMID 24211769]; etoposide [PMID 24211769]; hydroxyurea [PMID 24211769]; indometacin [PMID 28628672]; methyl methanesulfonate [PMID 24211769]; methylmercury chloride [PMID 28001369]; mitomycin C [PMID 24211769]; nickel atom [PMID 25583101]; niclosamide [PMID 19772353]; paracetamol [PMID 29067470]; paraquat; perfluorononanoic acid [PMID 32588087]; potassium chromate [PMID 22079256]; pyrimidifen [PMID 33512557]; rotenone [PMID 19013527, 33512557]; sodium arsenite [PMID 28595984, 34032870]; sunitinib [PMID 31533062]; tert-butyl hydroperoxide [PMID 29432895]; triclosan [PMID 29596926, 30510588]; valproic acid [PMID 23179753, 24383497, 26272509, 27188386].